Automatic matches of the figure's words to Homo sapiens gene names (unchecked): EIF2A, ATF4, XBP1, ATF6

Caption: UPR participates in the pathological damage caused by parasite infection. (A) T. Cruzi (yellow) infection caused heart damage, with upregulation of PERK-eIF2α-ATF4-CHOP pathway, and 2-aminopurine treatment alleviated the heart’s pathological damage. (B) P. berghei (red) infection induced neuronal cell death and caused experimental cerebral malaria by activating the three branches of the UPR (PERK-eIF2α-ATF4/GADD34, IRE1-XBP1s, ATF6). (C) Rhoptry protein 18 (ROP18) of T. gondii (orange) phosphorylated reticulon 1-C (RTN1-C), which led to the acetylation of GRP78 and further upregulated the expression of cleaved caspase-12, CHOP, cleaved caspase-3, and induced the apoptosis of neural cells. (D) S. japonicum (blue) infection led to increased levels of CHOP, which was involved in hepatic fibrosis, and the treatment with taurine suppressed the egg-induced hepatic granuloma and fibrosis. PERK, protein kinase RNA-like ER kinase; IRE1, inositol-requiring kinase/endoribonuclease 1; eIF2α, α-subunit of eukaryotic translational initiation factor 2; ATF6, activating transcription factor 6; ATF4, activating transcription factor 4; XBP1, X box-binding protein 1; CHOP, C/EBP-homologous protein; Bip, immunoglobulin heavy chain binding protein;GADD34, DNA damage-inducible protein-34.
Paper: Endoplasmic Reticulum Stress, a Target for Drug Design and Drug Resistance in Parasitosis. Mei Peng, et al. Front Microbiol. 2021;12:670874. PMC8200641, F2
Pathway figure: Endoplasmic Reticulum Stress, a Target for Drug Design and Drug Resistance in Parasitosis
